Pathway: 5-phospho-alpha-D-ribose 1-diphosphate biosynthesis
Organism: Brucella abortus biovar 1 (strain 9-941)

Class: Metabolic intermediate biosynthesis

Sub-pathway: 5-phospho-alpha-D-ribose 1-diphosphate from D-ribose 5-phosphate (route II)
Step 3 of 3: Ribose 1,5-bisphosphate phosphokinase PhnN, gene phnN (BruAb1_1105), UniProt Q57D38, EC 2.7.4.23
  alpha-D-ribose 1,5-bisphosphate + ATP = 5-phospho-alpha-D-ribose 1-diphosphate + ADP [RHEA:20109]
  Evidence for the pathway: by sequence model
